tricaine
Mus musculus, Comparative Toxicogenomics Database, MeSH C003636

Interactions in context:
- tricaine inhibits the reaction [[Desipramine results in decreased activity of SLC6A2 protein] which results in decreased abundance of Norepinephrine] (PMID 16725121)
